MNXR147115: acetyl-CoA:2-oxobutanoate C-acetyltransferase (thioester-hydrolysing, carboxymethyl-forming)

Reaction: acetyl-CoA + 2-oxobutanoate + H2O = H(+) + CoA + (R)-2-ethylmalate
Mass and charge balanced.
EC numbers: 2.3.3.13 (2-isopropylmalate synthase); 2.3.3.6 (2-ethylmalate synthase)

The same reaction in each source database:
- KEGG R00998 (acetyl-CoA:2-oxobutanoate C-acetyltransferase (thioester-hydrolysing, carboxymethyl-forming); (R)-2-ethylmalate 2-oxobutanoyl-lyase (CoA-acylating)): C02488 + CoA <=> Acetyl-CoA + H2O + 2-Oxobutanoate
- MetaCyc 2-ETHYLMALATE-SYNTHASE-RXN: 2-oxobutanoate + H2O + acetyl-CoA => (R)-2-ethylmalate + coenzyme A + H+
- Rhea 23040: 2-oxobutanoate + acetyl-CoA + H2O = (R)-2-ethylmalate + CoA + H(+)
- SABIO-RK 543: Coenzyme A + (R)-2-Ethylmalate = H2O + Acetyl-CoA + 2-Oxobutyrate
- ModelSEED rxn00739 (acetyl-CoA:2-oxobutanoate C-acetyltransferase (thioester-hydrolysing, carboxymethyl-forming); (R)-2-Ethylmalate 2-oxobutanoyl-lyase (CoA-acylating); (R)-2-ethylmalate 2-oxobutanoyl-lyase (CoA-acetylating); (R)-2-ethylmalate 2-oxobutanoyl-lyase (CoA-acylating); 2-ethylmalate synthase; 2-ethylmalate-3-hydroxybutanedioate synthase; R00998; propylmalate synthase; propylmalic synthase): CoA + H+ + (R)-2-Ethylmalate = H2O + Acetyl-CoA + 2-Oxobutyrate
